Reaction: N-acetyl-D-glucosamine (MNXM1105935) + N-acetyl-beta-D-glucosamine 6-phosphate (MNXM1364174) = Chitobiose-6-phosphate (MNXM726814) + H2O (WATER)
Not balanced or not checked.
Compounds:
- N-acetyl-D-glucosamine (MNXM1105935; chebi:506227), C8H15NO6, charge 0, SMILES CC(=O)N[C@H]1C(O)O[C@H](CO)[C@@H](O)[C@@H]1O
- N-acetyl-beta-D-glucosamine 6-phosphate (MNXM1364174; chebi:58826), C8H14NO9P, charge -2, SMILES CC(=O)N[C@@H]1[C@@H](O)[C@H](O)[C@@H](COP(=O)([O-])[O-])O[C@H]1O
- Chitobiose-6-phosphate (MNXM726814; biggM:chit6p)
- H2O (WATER; mnx:WATER), H2O, charge 0, SMILES [H]O[H]

The same reaction in each source database:
- BiGG: N-Acetyl-D-glucosamine + N-Acetyl-D-glucosamine 6-phosphate = H2O H2O + Chitobiose-6-phosphate

Names: Chitobiose-6-phosphate hydrolase

Source identifiers: BiGG CHITPH
MetaNetX MNXR153187
